An enzyme

Reaction:
* 4-phosphooxy-L-threonine + NAD+ = 3-amino-2-oxopropyl phosphate + CO2 + NADH + H+

Reactions in KEGG:
* O-Phospho-4-hydroxy-L-threonine + NAD+ <=> 3-Amino-2-oxopropyl phosphate + NADH + H+ + CO2 (R05837)
* O-Phospho-4-hydroxy-L-threonine + NAD+ <=> 2-Amino-3-oxo-4-phosphonooxybutyrate + NADH + H+ (R05681)
* 2-Amino-3-oxo-4-phosphonooxybutyrate <=> 3-Amino-2-oxopropyl phosphate + CO2 (R07406)

Substrates:
* 4-phosphooxy-L-threonine; NAD+

Products:
* 3-amino-2-oxopropyl phosphate; CO2; NADH; H+

Pathways:
* Vitamin B6 metabolism (map00750)
* Metabolic pathways (map01100)

This enzyme is 4-hydroxythreonine-4-phosphate dehydrogenase.
EC 1.1.1.262
Class: Oxidoreductases > Acting on the CH-OH group of donors > With NAD+ or NADP+ as acceptor
Systematic name: 4-phosphooxy-L-threonine:NAD+ 3-oxidoreductase (decarboxylating)
Also called: NAD+-dependent threonine 4-phosphate dehydrogenase; L-threonine 4-phosphate dehydrogenase; 4-(phosphohydroxy)-L-threonine dehydrogenase; PdxA; 4-(phosphonooxy)-L-threonine:NAD+ oxidoreductase; 4-phosphooxy-L-threonine:NAD+ oxidoreductase

Comment:
* The enzyme is part of the biosynthesis pathway of the cofactor pyridoxal 5'-phosphate found in anaerobic bacteria.

Orthologs:
* 4-hydroxythreonine-4-phosphate dehydrogenase (pdxA, K00097): E. coli pdxA

History:
* EC 1.1.1.262 created 2000, modified 2006

References:
* Cane DE et al. Biosynthesis of vitamine B6: The oxidation of L-threonine 4-phosphate by PdxA. J Am Chem Soc 120:1936-1937 (1998)
* Laber B et al. Vitamin B6 biosynthesis: formation of pyridoxine 5'-phosphate from 4-(phosphohydroxy)-L-threonine and 1-deoxy-D-xylulose-5-phosphate by PdxA and PdxJ protein. FEBS Lett 449:45-8 (1999) PMID:10225425
* Sivaraman J et al. Crystal structure of Escherichia coli PdxA, an enzyme involved in the pyridoxal phosphate biosynthesis pathway. J Biol Chem 278:43682-90 (2003) PMID:12896974
* Banks J and Cane DE. Biosynthesis of vitamin B6: direct identification of the product of the PdxA-catalyzed oxidation of 4-hydroxy-l-threonine-4-phosphate using electrospray  ionization mass spectrometry. Bioorg Med Chem Lett 14:1633-6 (2004) PMID:15026039
